SYNDIG1 (Homo sapiens): relations recorded in Comparative Toxicogenomics Database
This database curates links between chemicals and genes. Its gene-to-gene pairs are inferred by rule, often only because both genes are linked to the same chemical, so the cited papers may not show a direct effect.

SYNDIG1 has its expression controlled by ESR2 [PMID 20404318].
SYNDIG1 is affected by 17beta-estradiol [PMID 20404318, 31614463]; 2-palmitoylglycerol [PMID 37199045]; 4,4'-sulfonyldiphenol [PMID 31601247]; Aflatoxin B2 alpha [PMID 30157460]; N(alpha)-methyl-L-tryptophan [PMID 31054353]; Vitamin E [PMID 19244175]; acrylamide [PMID 28959563, 32763439]; aflatoxin B1 [PMID 32234424]; arsenite(3-) [PMID 23974009]; benzo[a]pyrene [PMID 27901495, 30157460, 32234424]; benzo[e]pyrene [PMID 30157460]; bisphenol A [PMID 31601247]; diazinon [PMID 22964155]; doxorubicin [PMID 29803840]; fulvestrant [PMID 31601247]; iron dichloride [PMID 35984750]; methapyrilene [PMID 30157460]; methylmercury chloride [PMID 28001369]; silicon dioxide [PMID 25895662]; sodium arsenite [PMID 29301061]; sunitinib [PMID 31533062]; valproic acid [PMID 27188386, 28001369].